Increase, DNA strand breaks leads to Altered Stress Response Signaling
Key event relationship 3315, AOP-Wiki
Upstream event: Increase, DNA strand breaks
Downstream event: Altered Stress Response Signaling

Taxa (evidence): human (low), mouse (moderate), rat (moderate)
Life stages: Juvenile (low), Adult (moderate)
Sex: Male (moderate), Female (low)

Part of:
- Deposition of energy leads to abnormal vascular remodeling (AOP 470)
- Deposition of Energy Leading to Learning and Memory Impairment (AOP 483)

Description:
DNA strand breaks can lead to altered signaling of various pathways through the DNA damage response. DNA strand breaks, which are a form of DNA damage, can induce ataxia telangiectasia mutated (ATM) and ATM/RAD3-related (ATR), two phosphoinositide 3-kinase (PI3K)-related serine/threonine kinases (PIKKs) (Abner and McKinnon, 2004; Lee and McKinnon, 2007; Nagane et al., 2021; Sylvester et al., 2018; Thadathil et al., 2019; Wang et al., 2020; Wang et al., 2017). Following DNA strand breaks, cellular DNA damage response signaling can phosphorylate downstream proteins and activate several transcription factors and pathways (Wang et al., 2017). Spontaneous DNA strand breaks from endogenous sources will induce signaling as a normal response to facilitate DNA repair. However, excessive DNA damage induced by a stressor will result in increased activation of these pathways and subsequent harmful downstream effects. Stress response signaling pathways induced by DNA strand breaks include p53/p21 (Abner and McKinnon, 2004; Baselet et al., 2018; Lee and McKinnon, 2007; Nagane et al., 2021; Sylvester et al., 2018; Thadathil et al., 2019; Wang et al., 2020; Wang et al., 2017), caspase (Abner and McKinnon, 2004; Baselet et al., 2019; Wang et al., 2020; Wang et al., 2016) and mitogen-activated protein kinase (MAPK) family pathways (Ghahremani et al., 2002; Nagane et al., 2021).

Weight of evidence:
Overall weight of evidence: Moderate

Biological plausibility:
There is strong evidence supporting the link between DNA strand breaks leading to altered stress response signaling. Single strand breaks (SSBs) or double strand breaks (DSBs) in DNA from both endogenous and exogenous sources can induce the DNA damage response, which can result in the induction of various signaling pathways (Baselet et al., 2019). DNA strand breaks are well known to lead to the activation of ATM and ATR as part of the normal DNA damage response (Abner and McKinnon, 2004; Baselet et al., 2019; Lee and McKinnon, 2007; Nagane et al., 2021; Sylvester et al., 2018; Thadathil et al., 2019; Wang et al., 2020; Wang et al., 2017; Wang et al., 2016). While ATM tends to be recruited to DSBs, ATR is recruited by many types of DNA damage including both DSBs and SSBs (Maréchal and Zou, 2013; Wang et al., 2017). Following a DNA DSB, the Mre11-Rad50-Nbs1 (MRN) complex senses and directly binds to the DNA ends at the site of the break, which subsequently activates ATM (Lee and McKinnon, 2007; Maréchal and Zou, 2013). Following a DNA SSB, resection of the damaged strand by apurinic/apyrimidinic endonuclease (APE)1/APE2 is followed by coating the single-stranded DNA with replication protein A (RPA), where the recruitment of the ATR- ATR interacting protein (ATRIP) complex and the activation of ATR occurs (Caldecott, 2022; Maréchal and Zou, 2013).
ATM and ATR can phosphorylate over 700 proteins (Nagane et al., 2021), and phosphorylation of key signaling proteins by ATM/ATR will alter signaling in their respective pathways. High levels of DNA strand breaks induced by exogenous stressors will enhance ATM/ATR activation and subsequently further activate downstream signaling, leading to downstream consequences. The extracellular signal-regulated kinase (ERK), c-Jun N-terminal kinase (JNK) and p38 MAPK subfamily pathways can be phosphorylated and activated by ATM/ATR (Ghahremani et al., 2002; Nagane et al., 2021). Additionally, ATM/ATR can phosphorylate p53 on serine 15 to enhance the stability of p53, leading to activation of the p53 pathway and changes in the transcriptional activity of p53 (Abner and McKinnon, 2004; Baselet et al., 2019; Lee and McKinnon, 2007; Nagane et al., 2021; Sylvester et al., 2018; Thadathil et al., 2019; Wang et al., 2020; Wang et al., 2017; Wang et al., 2016). The apoptosis pathway downstream of p53 can also be activated by DNA strand breaks (Abner and McKinnon, 2004; Baselet et al., 2019; Lee and McKinnon, 2007; Thadathil et al., 2019; Wang et al., 2020).

Empirical evidence:
Evidence for this relationship was collected from studies using in vivo models of mice and rats as well as in vitro models of cells derived from human, mice or rats. The stressors used to support this relationship include 137Cs gamma rays and X rays. Markers of DNA strand breaks in this KER include p53 binding protein 1 (53BP1), phosphorylation of H2AX (γ-H2AX), phosphorylation of ATR (p-ATR) and phosphorylation of ATM (p-ATM). Altered signaling was measured mostly by the protein expression of the p53/p21 and apoptosis pathways.
Dose Concordance
A few studies have indicated a dose concordance between the increase in DNA strand breaks and altered stress response signaling. X-ray irradiation of rat cortical neurons showed increased DNA damage markers, γ-H2AX, p-ATM and p-ATR and increased levels of signaling proteins, including p21, p-p53 and cleaved caspase 3 at both doses of 8 and 32 Gy (Sabirzhanov et al., 2020). 137Cs gamma irradiated cerebromicrovascular endothelial cells (CMVECs) and rat hippocampal neurons showed increased DNA strand breaks, measured by comet assay, at 2-10 Gy, and increased caspase 3/7 activity at 2, 4 and 6 Gy (Ungvari et al., 2013).
Time Concordance
Many studies demonstrate that DNA strand breaks occur before altered signaling in a time course. Although both KEs can occur quickly, Gionchiglia et al. (2021) showed in mice that γ-H2AX and p53BP1 foci were increased as early as 15 minutes after 10 Gy of X-ray irradiation while cleaved caspase 3 did not increase until 30 minutes after irradiation. In HT22 hippocampal neurons irradiated with 12 Gy of X-rays, γ-H2AX and p-ATM were increased at 30 minutes post-irradiation while p53 was increased after 1 h and caspase 3 was increased after 48 h (Zhang et al., 2017). Similarly, rat cortical neurons irradiated with 8 Gy of X-rays showed increased p-ATM, γ-H2AX and p-ATR after 30 minutes, while p-p53, p21 and cleaved caspase 3 did not increase until 3 or 6 h post-irradiation (Sabirzhanov et al., 2020). Multiple studies using human- and rat-derived endothelial cells irradiated with 4 Gy of 137Cs gamma rays show increased DNA strand breaks at 1 h post-irradiation, with altered signaling to p53 and p21 at 6 h and to caspase 3/7 at 18 h post-irradiation (Kim et al., 2014; Park et al., 2022; Ungvari et al., 2013). In a longer-term study irradiating human lung microvascular endothelial cells (HMVEC-L) with 15 Gy of X-rays, increased DNA strand breaks were observed at 14 days post-irradiation, while altered signaling in the p53 pathway was observed at 21 days post-irradiation (Lafargue et al., 2017).
Incidence concordance
A few studies have demonstrated an incidence concordance between DNA strand breaks and altered signaling at equivalent doses. Following X-ray irradiation of mice, DNA damage markers, γ-H2AX and p53BP1, increased by 10, 15 and 5-fold in different region of the brain, while cleaved caspase 3 signaling molecule increased by 1.4 and 2.6-fold (Gionchiglia et al., 2021). Gamma ray irradiation of Wistar rats showed a 6-fold increase in DNA damage marker compared to a 0.2-fold decrease in (B-cell lymphoma 2) Bcl-2 and a 2- to 4-fold increase in signaling proteins p53, Bcl-2-associated protein X (Bax) and caspase 3/8/9 (El-Missiry et al., 2018).
Essentiality
Some studies show that preventing an increase in DNA strand breaks will restore signaling. Treatment with mesenchymal stem cell- conditioned medium (MSC-CM) reduced γ-H2AX, decreased the levels of p53, Bax, cleaved caspase 3 and increased the levels of Bcl-2 in HT22 cells irradiated with 10 Gy of X-rays (Huang et al., 2021). The inhibition of microRNA (miR)-711 decreased levels of DNA damage markers, p-ATM, p-ATR and γ-H2AX, and decreased signaling molecules including p-p53, p21 and cleaved caspase 3 (Sabirzhanov et al., 2020).

Uncertainties and inconsistencies:
None identified

Known modulating factors:
Modulating Factor | Details | Effects on the KER | References
Nitroxides | Increased concentration | Decreased DNA strand breaks. | DeGraff et al., 1992; Citrin & Mitchel, 2014
5-fluorouracil | Increased concentration | Increased DNA strand breaks. | De Angelis et al., 2006; Citrin & Mitchel, 2014
Thiols | Increased concentration | Decreased DNA strand breaks. | Milligan et al., 1995; Citrin & Mitchel, 2014
Cisplatin | Increased concentration | Decreased DNA break repair. | Sears & Turchi; Citrin & Mitchel, 2014

Quantitative understanding:
The tables below provide some representative examples of quantitative linkages between the two key events. All data that is represented is statistically significant unless otherwise indicated.
Dose Concordance
Reference | Experiment Description | Result
Sabirzhanov et al., 2020 | In vitro. Rat cortical neurons were exposed to 2, 8 and 32 Gy X-rays. DNA damage was determined by γ-H2AX staining and western blot analysis of p-ATM and p-ATR. Altered signaling was determined by levels of p-p53, p21, cleaved caspase 3, measured by Western blot. | Irradiated primary cortical neurons showed increased γ-H2AX by 30-fold at both 8 and 32 Gy but not at 2 Gy. p-ATM was increased at all doses, increasing about 15-fold at 8 and 32 Gy. Signaling molecules including p-p53, p21, and cleaved caspase 3 were increased at all doses.
Ungvari et al., 2013 | In vitro. CMVECs and rat hippocampal neurons were irradiated with 137Cs gamma rays. DNA strand breaks were assessed with the comet assay. Caspase 3/7 activity was determined by an assay kit. | DNA damage increased at all doses (2-10 Gy). In the control, less than 5% of DNA content was in the tail while by 6 Gy 35% of the DNA content was in the tail in CMVECs and 25% was in the tail in neurons. In CMVECs, 2, 4, and 6 Gy increased caspase 3/7 activity 5- to 6-fold.
Time Concordance
Reference | Experiment Description | Result
Zhang et al., 2017 | In vitro. HT22 cells were irradiated with 12 Gy of X-rays (1.16 Gy/min). p-ATM, γ-H2AX, cleaved caspase 3 and p53 were measured with Western blot. | p-ATM and γ-H2AX were increased 4.4-fold and 3.2- fold, respectively, 30 min after 12 Gy. p53 was increased 4.6-fold at 1 h post-irradiation. A 9-fold increase in cleaved caspase 3 was observed 48 h post-irradiation.
Gionchiglia et al., 2021 | In vivo. CD1 and B6/129 mice were irradiated with 10 Gy of X-rays. γ-H2AX and 53BP1 foci were quantified with immunofluorescence in neurons. Cleaved caspase 3 positive neurons were measured with immunofluorescence. | At both 15 and 30 min post-irradiation, γ-H2AX and p53BP1 foci increased. However, cleaved caspase 3 increased at 30 min but not at 15 min.
Sabirzhanov et al., 2020 | In vitro. Rat cortical neurons were exposed to 2, 8 and 32 Gy X-rays. DNA damage was determined by γ-H2AX staining and western blot analysis of p-ATM and p-ATR. Altered signaling was determined by levels of p-p53, p21, cleaved caspase 3, measured by Western blot. | DNA damage occurred as early as 30 min post 8 Gy irradiation, indicated by increased p-ATM, γ-H2AX and p-ATR. Signaling molecules p-p53, p21 and cleaved caspase 3 increased at 3 or 6h post-irradiation.
Park et al., 2022 | In vitro. Human aortic endothelial cells (HAECs) were irradiated with 4 Gy of 137Cs gamma rays (3.5 Gy/min). γ-H2AX was measured with western blot. p-ATM and 53BP1 were determined with immunofluorescence. p-p53 and p21 were measured with Western blot. | γ-H2AX, p-ATM, and 53BP1 increased at 1 h post-irradiation, while p-p53 and p21 were increased at 6 h post-irradiation.
Kim et al., 2014 | In vitro. Human umbilical vein endothelial cells (HUVECs) were irradiated with 4 Gy 137Cs gamma rays. DNA damage was determined by γ-H2AX. p21 and p53 were measured by Western blot. | γ-H2AX foci greatly increased at 1 and 6 h post-irradiation, while p-p53 and p21 were increased at 6 h post-irradiation.
Ungvari et al., 2013 | In vitro. CMVECs and rat hippocampal neurons were irradiated with 2-6 Gy of 137Cs gamma rays. DNA strand breaks were assessed with the comment assay. Caspase 3/7 activity was determined by an assay kit. | DNA damage in neurons and CMVECs increased at 1 h post-irradiation, while caspase 3/7 activity increased the greatest at 18 h post-irradiation in CMVECs.
Lafargue et al., 2017 | In vitro. HMVEC-L were irradiated with 15 Gy of X-rays. γ-H2AX foci were assessed with immunofluorescence. p-ATM and ATM were assessed with Western blot. Signaling proteins including p53, p21 and p16 were assessed with western blot. | Without irradiation, most cells had 0 or 1 γ-H2AX foci, while 14 days after 15 Gy, most cells had 2-6 γ-H2AX foci. The ratio of p-ATM/ATM was also increased 14 days after 15 Gy. p53, p21, and p16 were all increased at 21 days after 15 Gy.
Incidence Concordance
Reference | Experiment Description | Result
El-Missiry et al., 2018 | In vivo. Wistar rats were irradiated with 4 Gy of 137Cs gamma rays (0.695 cGy/s). DNA damage was assessed with a comet assay. Multiple signaling proteins were assessed with assay kits. | The tail moment increased 6-fold while signaling proteins including p53, Bax, and caspases 3/8/9 increased 2- to 4-fold, and Bcl-2 decreased 0.2-fold.
Gionchiglia et al., 2021 | In vivo. CD1 and B6/129 mice were irradiated with 10 Gy of X-rays. γ-H2AX and 53BP1 foci were quantified with immunofluorescence. Cleaved caspase 3 positive cells were measured with immunofluorescence. | γ-H2AX and p53BP1 foci increased about 10-fold in the forebrain and cerebral cortex, about 15-fold in the hippocampus and about 5-fold in the subventricular zone (SVZ)/ rostral migratory stream (RMS)/ olfactory bulb (OB). Cleaved caspase 3 increased 1.4-fold in the cerebral cortex and hippocampus and 2.6-fold in the SVZ/RMS/OB.
Known Modulating Factors
Modulating Factor | Details | Effects on the KER | References
Nitroxides | Increased concentration | Decreased DNA strand breaks. | DeGraff et al., 1992; Citrin & Mitchel, 2014
5-fluorouracil | Increased concentration | Increased DNA strand breaks. | De Angelis et al., 2006; Citrin & Mitchel, 2014
Thiols | Increased concentration | Decreased DNA strand breaks. | Milligan et al., 1995; Citrin & Mitchel, 2014
Cisplatin | Increased concentration | Decreased DNA break repair. | Sears & Turchi; Citrin & Mitchel, 2014

Feedback loops:
Not identified

Taxonomic applicability:
Evidence for this relationship is predominantly from studies using rat- and mouse-derived cells, with some in vivo evidence in mice and rats. There is in vivo evidence in male animals, but no in vivo studies specify the use of female animals. In vivo evidence is from adult models.

References:
Agrawala, P.K. et al. (2008), "Induction and repairability of DNA damage caused by ultrasoft X-rays: Role of core events.", Int. J. Radiat. Biol., 84(12):1093–1103. doi:10.1080/09553000802478083.
Ahmadi, M. et al. (2021), “Early responses to low-dose ionizing radiation in cellular lens epithelial models”, Radiation research, Vol.197/1, Radiation Research Society, United States, https://doi.org/10.1667/RADE-20-00284.1
Ainsbury, E. A. et al. (2016), “Ionizing radiation induced cataracts: Recent biological and mechanistic developments and perspectives for future research”, Mutation research. Reviews in mutation research, Vol. 770, Elsevier B.V., Amsterdam, https://doi.org/10.1016/j.mrrev.2016.07.010
Alexander, J. L. and Orr-Weaver, T. L. (2016), “Replication fork instability and the consequences of fork collisions from replication”, Genes & Development, Vol. 30/20, Cold Spring Harbor Laboratory Press, https://doi.org/ 10.1101/gad.288142.116
Allen, C. H. et al. (2018), “Raman micro-spectroscopy analysis of human lens epithelial cells exposed to a low-dose-range of ionizing radiation”, Physics in medicine & biology, Vol. 63/2, IOP Publishing, Bristol, https://doi.org/10.1088/1361-6560/aaa176
Antonelli, A.F. et al. (2015), "Induction and Repair of DNA DSB as Revealed by H2AX Phosphorylation Foci in Human Fibroblasts Exposed to Low- and High-LET Radiation: Relationship with Early and Delayed Reproductive Cell Death", Radiat. Res. 183(4):417-31, doi:10.1667/RR13855.1.
Acharya, M. et al. (2010), “Consequences of ionizing radiation-induced damage in human neural stem cells”, Free Radical Biology and Medicine. 49(12):1846-1855, doi:10.1016/j.freeradbiomed.2010.08.021.
Asaithamby, A. et al. (2008), "Repair of HZE-Particle-Induced DNA Double-Strand Breaks in Normal Human Fibroblasts.", Radiat Res. 169(4):437–446. doi:10.1667/RR1165.1.
Aufderheide, E. et al. (1987), “Heavy ion effects on cellular DNA: Strand break induction and repair in cultured diploid lens epithelial cells”, International journal of radiation biology and related studies in physics, chemistry and medicine, Vol. 51/5, Taylor & Francis, London, https://doi.org/10.1080/09553008714551071
Bannik, K. et al. (2013), “Are mouse lens epithelial cells more sensitive to γ-irradiation than lymphocytes?”, Radiation and environmental biophysics, Vol. 52/2, Springer- Verlag, Berlin/Heidelberg, https://doi.org/10.1007/s00411-012-0451-8
Bains, S. K. et al. (2019), “Effects of ionizing radiation on telomere length and telomerase activity in cultured human lens epithelium cells”, International journal of radiation biology, Vol. 95/1, Taylor & Francis, Abingdon, https://doi.org/10.1080/09553002.2018.1466066
Barazzuol, L et al. (2017), “A coordinated DNA damage response promotes adult quiescent neural stem cell activation. PLOS Biology, 15(5). https://doi.org/10.1371/journal.pbio.2001264
Barnard, S. G. R. et al. (2018), “Dotting the eyes: mouse strain dependency of the lens epithelium to low dose radiation-induced DNA damage”, International journal of radiation biology, Vol. 94/12, Taylor & Francis, Abingdon, https://doi.org/10.1080/09553002.2018.1532609
Barnard, S. G. R. et al. (2019), “Inverse dose-rate effect of ionising radiation on residual 53BP1 foci in the eye lens”, Scientific Reports, Vol. 9/1, Nature Publishing Group, England, https://doi.org/10.1038/s41598-019-46893-3
Barnard, S. G. R. et al. (2022), “Radiation-induced DNA damage and repair in lens epithelial cells of both Ptch1 (+/-) and Ercc2 (+/-) mutated mice”, Radiation Research, Vol. 197/1, Radiation Research Society, United States, https://doi.org/10.1667/RADE-20-00264.1
Baselet, B. et al. (2019), “Pathological effects of ionizing radiation: endothelial activation and dysfunction”, Cellular and molecular life sciences, Vol. 76/4, Springer Nature, https://doi.org/10.1007/s00018-018-2956-z
Baselet, B. et al. (2017), “Functional Gene Analysis Reveals Cell Cycle Changes and Inflammation in Endothelial Cells Irradiated with a Single X-ray Dose”, Frontiers in pharmacology, Vol. 8, Frontiers, https://doi.org/10.3389/fphar.2017.00213
Baumstark-Khan, C., J. Heilmann, and H. Rink (2003), ‘Induction and repair of DNA strand breaks in bovine lens epithelial cells after high LET irradiation”, Advances in space research, Vol. 31/6, Elsevier Ltd, England, https://doi.org/10.1016/S0273-1177(03)00095-4
Beels, L. et al. (2009), "g-H2AX Foci as a Biomarker for Patient X-Ray Exposure in Pediatric Cardiac Catheterization", Are We Underestimating Radiation Risks?":1903– 1909. doi:10.1161/CIRCULATIONAHA.109.880385.
Belli M, Cherunbini R, Vecchia MD, Dini V, Moschini G, Signoretti C, Simon G, Tabocchini MA, Tiveron P. 2000. DNA DSB induction and rejoining in V79 cells irradiated with light ions: a constant field gel electrophoresis study. Int J Radiat Biol. 76(8):1095-1104.
Brooks, A.L., D.G. Hoel & R.J. Preston (2016), "The role of dose rate in radiation cancer risk: evaluating the effect of dose rate at the molecular, cellular and tissue levels using key events in critical pathways following exposure to low LET radiation.", Int. J. Radiat. Biol. 92(8):405–426. doi:10.1080/09553002.2016.1186301.
Bucolo, C. et al. (1994), “The effect of ganglioside on oxidation-induced permeability changes in lens and in epithelial cells of lens and retina”, Experimental eye research,
Vol. 58/6, Elsevier Ltd, London, https://doi.org/10.1006/exer.1994.1067
Cabrera et al. (2011), “Antioxidants and the integrity of ocular tissues”, in Veterinary medicine international, SAGE-Hindawi Access to Research, United States. DOI: 10.4061/2011/905153
Cadet, J. et al. (2012), “Oxidatively generated complex DNA damage: tandem and clustered lesions”, Cancer letters, Vol. 327/1, Elsevier Ireland Ltd, Ireland. https://doi.org/10.1016/j.canlet.2012.04.005
Cannan, W.J. & D.S. Pederson (2016), "Mechanisms and Consequences of Double-Strand DNA Break Formation in Chromatin.", J. Cell Physiol. 231(1):3–14. doi:10.1002/jcp.25048.
Cencer, C. S. et al. (2018), “PARP-1/PAR activity in cultured human lens epithelial cells exposed to two levels of UVB light”, Photochemistry and photobiology, Vol. 94/1, Wiley, Hoboken, https://doi.org/10.1111/php.12814
Chadwick, K.H., (2017), Towards a new dose and dose-rate effectiveness factor (DDREF)? Some comments., J Radiol Prot., 37:422-433. doi: 10.1088/1361-6498/aa6722.
Charlton, D.E., H. Nikjoo & J.L. Humm (1989), "Calculation of initial yields of single- and double-strand breaks in cell nuclei from electrons, protons and alpha particles.", Int.
J. Rad. Biol., 53(3):353-365, DOI: 10.1080/09553008814552501
Christensen, D.M. (2014), "Management of Ionizing Radiation Injuries and Illnesses, Part 3: Radiobiology and Health Effects of Ionizing Radiation.", 114(7):556–565. doi:10.7556/jaoa.2014.109.
Citrin, D.E. & J.B. Mitchel (2014), "Public Access NIH Public Access.", 71(2):233–236. doi:10.1038/mp.2011.182.doi.
Dalke, C. et al. (2018), “Lifetime study in mice after acute low-dose ionizing radiation: a multifactorial study with special focus on cataract risk”, Radiation and environmental biophysics, Vol. 57/2, Springer Berlin Heidelberg, Berling/Heidelberg, https://doi.org/10.1007/s00411-017-0728-z
Day, T.K. et al. (2007), "Adaptive Response for Chromosomal Inversions in pKZ1 Mouse Prostate Induced by Low Doses of X Radiation Delivered after a High Dose.", Radiat Res. 167(6):682–692. doi:10.1667/rr0764.1.
De Angelis, P. M. et al. (2006), “Cellular response to 5-fluorouracil (5-FU) in 5-FU-resistant colon cancer cell lines during treatment and recovery”, Molecular Cancer, Vol. 5/20, BioMed Central, https://doi.org/10.1186/1476-4598-5-20
DeGraff, W. G. et al. (1992), “Nitroxide-mediated protection against X-ray- and neocarzinostatin-induced DNA damage”, Free Radical Biology and Medicine, Vol. 13/5, Elsevier, https://doi.org/10.1016/0891-5849(92)90142-4
Desouky, O., N. Ding & G. Zhou (2015), "ScienceDirect Targeted and non-targeted effects of ionizing radiation.", J. Radiat. Res. Appl. Sci. 8(2):247–254. doi:10.1016/j.jrras.2015.03.003.
Dong et al. (2015), “Relationship between irradiation-induced neuro-inflammatory environments and impaired cognitive function in the developing brain of Mice. International Journal of Radiation Biology, 91(3):224–239. https://doi.org/10.3109/09553002.2014.988895
Dong, X. et al. (2014), “NEMO modulates radiation-induced endothelial senescence of human umbilical veins through NF-κB signal pathway”, Radiation Research, Vol. 183/1, BioOne, https://doi.org/10.1667/RR13682.1
Dubrova, Y.E. & M.A. Plumb (2002), "Ionising radiation and mutation induction at mouse minisatellite loci The story of the two generations", Mutat. Res. 499(2):143–150. EPRI (2014), Epidemiology and mechanistic effects of radiation on the lens of the eye: Review and scientific appraisal of the literature, EPRI, California
Falk, M., E. Lukášová & S. Kozubek (2008), "Chromatin structure influences the sensitivity of DNA to γ-radiation.", Biochim. Biophys. Acta. - Mol. Cell. Res. 1783(12):2398– 2414. doi:10.1016/j.bbamcr.2008.07.010.
Feinendegen, L.E. (2005), "UKRC 2004 debate Evidence for beneficial low level radiation effects and radiation hormesis. Radiology.", 78:3–7. doi:10.1259/bjr/63353075. Feinendegen, L.E., M. Pollycove & R.D. Neumann (2007), "Whole-body responses to low-level radiation exposure: New concepts in mammalian radiobiology.", Exp.
Hematol. 35(4 SUPPL.):37–46. doi:10.1016/j.exphem.2007.01.011.
Flegal, M. et al. (2015), "Measuring DNA Damage and Repair in Mouse Splenocytes After Chronic In Vivo Exposure to Very Low Doses of Beta- and γ-Radiation.", (July):1–
9. doi:10.3791/52912.
Foray, N., M. Bourguignon and N. Hamada (2016), “Individual response to ionizing radiation”, Mutation research. Reviews in mutation research, Vol. 770, Elsevier B.V., Amsterdam, https://doi.org/10.1016/j.mrrev.2016.09.001
Franken NAP, Hovingh S, Cate RT, Krawczyk P, Stap J, Hoebe R, Aten J, Barendsen GW. 2012. Relative biological effectiveness of high linear energy transfer alpha- particles for the induction of DNA-double-strand breaks, chromosome aberrations and reproductive cell death in SW-1573 lung tumour cells. Oncol reports. 27:769-774.
Frankenberg D, Brede HJ, Schrewe UJ, Steinmetz C, Frankenberg-Scwager M, Kasten G, Pralle E. 1999. Induction of DNA Double-Strand Breaks by 1H and 4He Ions in Primary Human Skin Fibroblasts in the LET range of 8 to 124 keV/µm. Radiat Res. 151:540-549.
Geisel, D. et al. (2012), “DNA double-strand breaks as potential indicators for the biological effects of ionising radiation exposure from cardiac CT and conventional coronary angiography: a randomised, controlled study”, European Radiology, Vol. 22/8, Springer Nature, https://doi.org/10.1007/s00330-012-2426-1
Gionchiglia, N. et al. (2021), “Association of Caspase 3 Activation and H2AX γ Phosphorylation in the Aging Brain: Studies on Untreated and Irradiated Mice,” Biomedicines. 9(9):1166. doi: 10.3390/biomedicines9091166.
Goodhead, D.T. (2006), "Energy deposition stochastics and track structure: What about the target?", Radiat. Prot. Dosimetry. 122(1–4):3–15. doi:10.1093/rpd/ncl498.
Grudzenski, S. et al. (2010), "Inducible response required for repair of low-dose radiation damage in human fibroblasts.", Proc. Natl. Acad. Sci. USA. 107(32): 14205-14210, doi:10.1073/pnas.1002213107.
Hada, M. & A.G. Georgakilas (2008), "Formation of Clustered DNA Damage after High-LET Irradiation: A Review.", J. Radiat. Res., 49(3):203–210. doi:10.1269/jrr.07123.
Hamada, N. et al. (2006), “Histone H2AX phosphorylation in normal human cells irradiated with focused ultrasoft X rays: evidence for chromatin movement during repair”, Radiation Research, Vol. 166/1, Radiation Research Society, United States, https://doi.org/10.1667/RR3577.1
Hamada, N. (2014), “What are the intracellular targets and intratissue target cells for radiation effects?”, Radiation research, Vol. 181/1, The Radiation Research Society, Lawrence, https://doi.org/10.1667/RR13505.1
Hamada, N. and T. Sato (2016), “Cataractogenesis following high-LET radiation exposure”, Mutation Research. Reviews in mutation research, Vol. 770, Elsevier B.V., Amsterdam, https://doi.org/10.1016/j.mrrev.2016.08.005
Hamada, N. (2017a), “Ionizing radiation sensitivity of the ocular lens and its dose rate dependence”, International journal of radiation biology, Vol. 93/10, Taylor & Francis, Abingdon, https://doi.org/10.1080/09553002.2016.1266407
Hamada, N. (2017b), “Ionizing radiation response of primary normal human lens epithelial cells”, PloS ONE, Vol. 12/7, Public Library Science, San Francisco, https://doi.org/10.1371/journal.pone.0181530
Havas, M. (2017), “When theory and observation collide: Can non-ionizing radiation cause cancer?”, Environmental pollution, Vol. 221, Elsevier Ltd, England. https://doi.org/10.1016/j.envpol.2016.10.018
Hightower, K. R. (1995), “The role of the lens epithelium in development of UV cataract”, Current eye research, Vol. 14/1, Informal UK Ltd, Philadelphia, https://doi.org/10.3109/02713689508999916
Iliakis, G., T. Murmann & A. Soni (2015), "Alternative end-joining repair pathways are the ultimate backup for abrogated classical non-homologous end-joining and homologous recombination repair: Implications for the formation of chromosome translocations.", Mutat. Res. - Genet. Toxicol. Environ. Mutagen. 793:166–175. doi:10.1016/j.mrgentox.2015.07.001.
Joiner, M. (2009), "Basic Clinical Radiobiology", Edited by. [1] P.J. Sadler, Next-Generation Met Anticancer Complexes Multitargeting via Redox Modul Inorg Chem 52
21.:375. doi:10.1201/b13224.
Jorge, S.-G. et al. (2012), "Evidence of DNA double strand breaks formation in Escherichia coli bacteria exposed to alpha particles of different LET assessed by the SOS response.", Appl. Radiat. Isot. 71(SUPPL.):66–70. doi:10.1016/j.apradiso.2012.05.007.
Kadhim, M.A., M.A. Hill & S.R. Moore, (2006), "Genomic instability and the role of radiation quality.", Radiat. Prot. Dosimetry. 122(1–4):221–227. doi:10.1093/rpd/ncl445. Khanna, K.K. & S.P. Jackson (2001), "DNA double-strand breaks: signaling, repair and the cancer connection.", Nature Genetics. 27(3):247-54. doi:10.1038/85798.
Kim, K. S. et al. (2014), “Characterization of DNA damage-induced cellular senescence by ionizing radiation in endothelial cells”, International Journal of Radiation Biology, Vol. 90/1, Informa, London, https://doi.org/10.3109/09553002.2014.859763
Kim, J. N. and B. M. Lee (2007), “Risk factors, health risks, and risk management for aircraft personnel and frequent flyers”, Journal of toxicology and environmental health. Part B, Critical reviews, Vol. 10/3, Taylor & Francis Group, Philadelphia, https://doi.org/10.1080/10937400600882103
Kleiman, N. J., R. Wang and A. Spector (1990), “Ultraviolet light induced DNA damage and repair in bovine lens epithelial cells”, Current eye research, Vol. 9/12, Informa UK Ltd, Oxford, https://doi.org/10.3109/02713689009003475
Kozbenko, T. et al. (2022), “Deploying elements of scoping review methods for adverse outcome pathway development: a space travel case example”, International Journal of Radiation Biology, 1–12. https://doi.org/10.1080/09553002.2022.2110306
Kuefner, M.A. et al. (2009), "DNA Double-Strand Breaks and Their Repair in Blood Lymphocytes of Patients Undergoing Angiographic Procedures.", Investigative radiology. 44(8):440-6. doi:10.1097/RLI.0b013e3181a654a5.
Kuefner, M.A. et al. (2015), "Chemoprevention of Radiation-Induced DNA Double-Strand Breaks with Antioxidants.", Curr Radiol Rep (2015) 3: 81. https://doi.org/10.1007/s40134-014-0081-9
Kuhne, M., G. Urban & M. Lo, (2005), "DNA Double-Strand Break Misrejoining after Exposure of Primary Human Fibroblasts to CK Characteristic X Rays, 29 kVp X Rays and Co γ-Rays.", Radiation Research. 164(5):669-676. doi:10.1667/RR3461.1.
de Lara, C.M. et al. (2001), "Dependence of the Yield of DNA Double-Strand Breaks in Chinese Hamster V79-4 Cells on the Photon Energy of Ultrasoft X Rays.", Radiation Research. 155(3):440-8. doi:10.1667/0033-7587(2001)155[0440:DOTYOD]2.0.CO;2.
Liao, J. et al. (2011), “Anti-UVC irradiation and metal chelation properties of 6-benzoyl-5,7-dihydroxy-4-phenyl-chromen-2-one: An implications for anti-cataract agent”, International journal of molecular sciences, Vol. 12/10, MDPI, Basel. https://doi.org/10.3390/ijms12107059
Lipman, R. M., B. J. Tripathi, R. C. Tripathi (1998), “Cataracts induced by microwave and ionizing radiation”, Survey of ophthalmology, Vol. 33/3, Elsevier Inc, United States, https://doi.org/10.1016/0039-6257(88)90088-4
Lomax, M.E., L.K. Folkes & P.O. Neill (2013). "Biological Consequences of Radiation-induced DNA Damage: Relevance to Radiotherapy", Statement of Search Strategies Used and Sources of Information Why Radiation Damage is More Effective than Endogenous Damage at Killing Cells Ionising Radiation-induced Do. 25:578–585. doi:10.1016/j.clon.2013.06.007.
Long, A. C., C. M. H. Colitz, and J. A. Bomser (2001), “Apoptotic and necrotic mechanisms of stress-induced human lens epithelial cell death”, Experimental biology and medicine, SAGE Publications, London, https://doi.org/10.1177/153537020422901012
Lorat, Y. et al. (2015), "Nanoscale analysis of clustered DNA damage after high-LET irradiation by quantitative electron microscopy – The heavy burden to repair.", DNA Repair (Amst). 28:93–106. doi:10.1016/j.dnarep.2015.01.007.
Maier, P. et al. (2016), "Cellular Pathways in Response to Ionizing Radiation and Their Targetability for Tumor Radiosensitization.", Int. J. Mol. Sci., 14;17(1), pii:E102, doi:10.3390/ijms17010102.
Markiewicz, E. et al. (2015), “Nonlinear ionizing radiation-induced changes in eye lens cell proliferation, cyclin D1 expression and lens shape”, Open biology, Vol. 5/4, Royal society, London, https://doi.org/10.1098/rsob.150011
Milligan, J. R. et al. (1995), « DNA repair by thiols in air shows two radicals make a double-strand break”, Radiation Research, Vol 143/3, pp. 273-280
Moore, S., F.K.T. Stanley & A.A. Goodarzi (2014), "The repair of environmentally relevant DNA double strand breaks caused by high linear energy transfer irradiation – No simple task.", DNA repair (Amst), 17:64–73. doi: 10.1016/j.dnarep.2014.01.014.
Mosconi, M., U. Giesen & F. Langner (2011), "53BP1 and MDC1 foci formation in HT-1080 cells for low- and high-LET microbeam irradiations.", Radiat. Envrion. Biophys. 50(3):345–352. doi:10.1007/s00411-011-0366-9.
Nagane, M. et al. (2021), “DNA damage response in vascular endothelial senescence: Implication for radiation-induced cardiovascular disease”, Journal of Radiation Research, Vol. 62/4, https://doi.org/10.1093/jrr/rrab032
Nenoi, M., B. Wang & G. Vares (2015), "In vivo radioadaptive response: A review of studies relevant to radiation-induced cancer risk.", Hum. Exp. Toxicol. 34(3):272–283.
doi:10.1177/0960327114537537.
Nikitaki, Z. et al. (2016), "Measurement of complex DNA damage induction and repair in human cellular systems after exposure to ionizing radiations of varying linear energy transfer (LET).", Free Radiac. Res. 50(sup1):S64-S78, doi:10.1080/10715762.2016.1232484.
Nikjoo, H. et al. (2001), "Computational approach for determining the spectrum of DNA damage induced by ionizing radiation.", Radiat. Res. 156(5 Pt 2):577–83.
Nübel, T. et al. (2006), “Lovastatin protects human endothelial cells from killing by ionizing radiation without impairing induction and repair of DNA double-strand breaks”, Clinical Cancer Research, Vol. 12/3, American Association for Cancer Research, https://doi.org/10.1158/1078-0432.CCR-05-1903
Ojima, M., N. Ban, and M. Kai (2008), “DNA double-strand breaks induced by very low X-ray doses are largely due to bystander effects”, Radiation Research, Vol. 170/3, Radiation Research Society, United States, https://doi.org/10.1667/RR1255.1
Okayasu, R. (2012a), "Repair of DNA damage induced by accelerated heavy ions-A mini review.", Int. J. Cancer. 130(5):991–1000. doi:10.1002/ijc.26445. Okayasu, R. (2012b), "Heavy ions — a mini review.", 1000:991–1000. doi:10.1002/ijc.26445.
Park, J. W. et al. (2022), “Metformin alleviates ionizing radiation-induced senescence by restoring BARD1-mediated DNA repair in human aortic endothelial cells”, Experimental Gerontology, Vol. 160, Elsevier, Amsterdam, https://doi.org/10.1016/j.exger.2022.111706
Parris, C.N. et al. (2015), "Enhanced γ-H2AX DNA damage foci detection using multimagnification and extended depth of field in imaging flow cytometry.", Cytom. Part A. 87(8):717–723. doi:10.1002/cyto.a.22697.
Radulescu I., K. Elmroth & B. Stenerlöw (2006), "Chromatin Organization Contributes to Non-randomly Distributed Double-Strand Breaks after Exposure to High-LET Radiation.", Radiat. Res. 161(1):1–8. doi:10.1667/rr3094.
Rastogi, R. P. et al. (2010), “Molecular mechanisms of ultraviolet radiation-induced DNA damage and repair”, Journal of nucleic acids, Hindawi Ltd, United States. https://doi.org/10.4061/2010/592980
Reddy, V. N. et al. (1998), “The effect of aqueous humor ascorbate on ultraviolet-B-induced DNA damage in lens epithelium”, Investigative ophthalmology & visual science, Vol. 39/2, Arvo, pp. 344-350
Rogakou, E.P. et al. (1999), "Megabase Chromatin Domains Involved in DNA Double-Strand Breaks In Vivo.", J. Cell Biol, 146(5):905-16. doi: 10.1083/jcb.146.5.905.
Rogers, C. S. et al. (2004), “The effects of sub-solar levels of UV-A and UV-B on rabbit corneal and lens epithelial cells”, Experimental eye research, Vol. 78/5, Elsevier Ltd, London, https://doi.org/10.1016/j.exer.2003.12.011
Rombouts, C. et al. (2013), “Differential response to acute low dose radiation in primary and immortalized endothelial cells”, International Journal of Radiation Biology, Vol. 89/10, Informa, London, https://doi.org/10.3109/09553002.2013.806831
Rothkamm, K. et al. (2015), "Review DNA Damage Foci: Meaning and Significance.", Environ. Mol. Mutagen., 56(6):491-504, doi: 10.1002/em.21944.
Rothkamm, K. & M. Lo (2003), "Evidence for a lack of DNA double-strand break repair in human cells exposed to very low x-ray doses.", PNAS, 100(9):5057-62. doi:10.1073/pnas.0830918100.
Rübe, C.E. et al. (2008), "Cancer Therapy: Preclinical DNA Double-Strand Break Repair of Blood Lymphocytes and Normal Tissues Analysed in a Preclinical Mouse Model: Implications for Radiosensitivity Testing.", Clin. Cancer Res., 14(20):6546–6556. doi:10.1158/1078-0432.CCR-07-5147.
Russo, A. et al. (2015), "Review Article Genomic Instability: Crossing Pathways at the Origin of Structural and Numerical Chromosome Changes.", Envrion. Mol. Mutagen. 56(7):563-580. doi:10.1002/em.
Rydberg B, Heilbronn L, Holley WR, Lobrich M, Zeitlin C et al. 2002. Spatial Distribution and Yield of DNA Double-Strand Breaks Induced by 3-7 MeV Helium Ions in Human Fibroblasts. Radiat Res. 158(1):32-42.
Sabirzhanov, et al. (2020), “Irradiation-Induced Upregulation of miR-711 Inhibits DNA Repair and Promotes Neurodegeneration Pathways.”, Int J Mol Sci. 21(15):5239. doi: 10.3390/ijms21155239.
Sage, E. & N. Shikazono (2017), "Free Radical Biology and Medicine Radiation-induced clustered DNA lesions: Repair and mutagenesis.", Free Radic. Biol. Med. 107(December 2016):125–135. doi:10.1016/j.freeradbiomed.2016.12.008.
Sasaki, H. et al. (1998), “TEMPOL protects against lens DNA strand breaks and cataract in the x-rayed rabbit”, Investigative ophthalmology & visual sciences, Vol. 39/3, Arvo, Rockville, pp. 544-552
Schmal, Z. et al. (2019), “DNA damage accumulation during fractionated low-dose radiation compromises hippocampal neurogenesis”, Radiotherapy and Oncology. 137:45-
54. doi:10.1016/j.radonc.2019.04.021.
Sears, C. R. and J. J. Turchi (2012), “Complex cisplatin-double strand break (DSB) lesions directly impair cellular non-homologous end-joining (NHEJ) independent of downstream damage response (DDR) pathways”, Journal of biological chemistry, Vol 287/29, The American Society for Biochemistry and Molecular Biology, Inc, USA, https://doi.org/ 10.1074/jbc.M112.344911
Shah, D.J., R.K. Sachs & D.J. Wilson (2012), "Radiation-induced cancer: A modern view." Br. J. Radiol. 85(1020):1166–1173. doi:10.1259/bjr/25026140.
Shelke, S. & B. Das (2015), "Dose response and adaptive response of non- homologous end joining repair genes and proteins in resting human peripheral blood mononuclear cells exposed to γ radiation.", (December 2014):365–379. doi:10.1093/mutage/geu081.
Sidjanin, D., S. Zigman and J. Reddan (1993), “DNA damage and repair in rabbitlens epithelial cells following UVA radiation”, Current eye research, Vol. 12/9, Informa UK Ltd, Oxford, https://doi.org/10.3109/02713689309020382
Smith, J. et al. (2003), "Impact of DNA ligase IV on the delity of end joining in human cells.", Nucleic Acids Research. 31(8):2157-2167.doi:10.1093/nar/gkg317.
Smith, T.A. et al. (2017), "Radioprotective agents to prevent cellular damage due to ionizing radiation." Journal of Translational Medicine.15(1).doi:10.1186/s12967-017-1338- x.
Stewart, F. A. et al. (2012), “ICRP publication 118: ICRP statement on tissue reactions and early and late effects of radiation in normal tissues and organs – threshold doses
for tissue reactions in a radiation protection context”, Annals of the ICRP, Vol, 41/1-2, Elsevier Ltd, London, https://doi.org/10.1016/j.icrp.2012.02.001
Sudprasert, W., P. Navasumrit & M. Ruchirawat (2006), "Effects of low-dose γ radiation on DNA damage, chromosomal aberration and expression of repair genes in human blood cells.", Int. J. Hyg. Envrion. Health, 209:503–511. doi:10.1016/j.ijheh.2006.06.004.
Sutherland, B.M. et al. (2000), "Clustered DNA damages induced in isolated DNA and in human cells by low doses of ionizing radiation.", J. of Rad. Res. 43 Suppl(S):S149-
52. doi: 10.1269/jrr.43.S149
Sylvester, C. B. et al. (2018), “Radiation-Induced Cardiovascular Disease: Mechanisms and Importance of Linear Energy Transfer”, Frontiers in cardiovascular medicine, Vol. 5, Frontiers, https://doi.org/10.3389/fcvm.2018.00005
Terato, H. & H. Ide (2005), "Clustered DNA damage induced by heavy ion particles.", Biol. Sci. Sp. 18(4):206–215. doi:10.2187/bss.18.206.
Ungvari, Z. et al. (2013), “Ionizing radiation promotes the acquisition of a senescence-associated secretory phenotype and impairs angiogenic capacity in cerebromicrovascular endothelial cells: role of increased DNA damage and decreased DNA repair capacity in microvascular radiosensitivity”, The journals of gerontology. Series A, Biological sciences and medical sciences, Vol. 68/12, Oxford University Press, Oxford, https://doi.org/10.1093/gerona/glt057
Valentin, J.D.J (1998), "Chapter 1. Ann ICRP.", 28(4):5–7. doi:10.1016/S0146-6453(00)00002-6. http://www.ncbi.nlm.nih.gov/pubmed/10882804.
Venkatesh, P. et al. (2016), "Effect of chromatin structure on the extent and distribution of DNA double strand breaks produced by ionizing radiation; comparative study of hESC and differentiated cells lines.", Int J. Mol. Sci. 17(1). doi:10.3390/ijms17010058.
Wang, et al. (2021), “Ionizing Radiation-Induced Brain Cell Aging and the Potential Underlying Molecular Mechanisms.”, Cells. 10(12):3570. doi: 10.3390/cells10123570
Ward, J. F. (1988), "DNA Damage Produced by Ionizing Radiation in Mammalian Cells: Identities, Mechanisms of Formation, and Reparability.", Prog. Nucleic Acid Res. Mol. Biol. 35(C):95–125. doi:10.1016/S0079-6603(08)60611-X.
Wolf, N. et al. (2008), “Radiation cataracts: Mechanisms involved in their long delayed occurrence but then rapid progression”, Molecular vision, Vol. 14/34-35, Molecular Vision, Atlanta, pp. 274-285
Wu, L.J. et al. (1999), "Targeted cytoplasmic irradiation with alpha particles induces mutations in mammalian cells.", Proc. Natl. Acad. Sci. 96(9):4959–4964. doi:10.1073/pnas.96.9.4959.
Yamaguchi, H. et al. (2005), "Estimation of Yields of OH Radicals in Water Irradiated by Ionizing Radiation.", J. of Rad. Res. 46(3):333-41. doi: 10.1269/jrr.46.333.
Zhang, L. et al. (2017), “The inhibitory effect of minocycline on radiation-induced neuronal apoptosis via AMPKα1 signaling-mediated autophagy.”, Sci Rep.7(1):16373. doi: 10.1038/s41598-017-16693-8.